A KEGG ortholog group

This ortholog is Megaviricetes metallopeptidase WLM.
KEGG ortholog K26831
